mmu-miR-467e-5p
Mus musculus, miRTarBase

Content: experimentally tested microRNA to target interactions; genes are those of the organism named

Weak evidence from HITS-CLIP, PMID 23142080 (4):
- Zc3h11a (zinc finger CCCH type containing 11A)
- Ing3 (inhibitor of growth family, member 3)
- Sh3rf2 (SH3 domain containing ring finger 2)
- Ppara (peroxisome proliferator activated receptor alpha)

Weak evidence from HITS-CLIP, PMID 23597149 (4):
- Mup13 (major urinary protein 13)
- Runx1t1 (RUNX1 translocation partner 1)
- Ceacam1 (CEA cell adhesion molecule 1)
- Mup7 (major urinary protein 7)

Weak evidence from HITS-CLIP, PMID 25083871 (3):
Tjp3, Edaradd, Nkap
